Causal activity model. Organism: Mus musculus.

1. activity of MGI:6866921 [mutant phenotype: PMID 35020876]
   is causally upstream of or within cerebral cortex development [mutant phenotype: PMID 35020876]
2. activity of MGI:6866921 [mutant phenotype: PMID 35020876]
   is causally upstream of or within step 3 (regulation of mitotic cell cycle) [mutant phenotype: PMID 35020876]
3. regulation of mitotic cell cycle
   occurs in: glioblast (sensu Vertebrata) [PMID 35020876]

Gene products: MGI:6866921

Model: enabled by Lncbar Mmus